An enzyme

This enzyme is Deleted entry.
EC 3.4.19.4
Class: Hydrolases > Acting on peptide bonds (peptidases) > Omega peptidases

Comment:
Deleted entry: N-acetylmethionylpeptide peptidase

History:
EC 3.4.19.4 created 1989, deleted 1992
